Reaction catalysed:
- 3-O-(beta-D-GlcA-(1->3)-beta-D-GalNAc-(1->4)-beta-D-GlcA-(1->3)-beta-D-Gal-(1->3)-beta-D-Gal-(1->4)-beta-D-Xyl)-L-seryl-[protein] + UDP-N-acetyl-alpha-D-galactosamine = 3-O-(beta-D-GalNAc-(1->4)-beta-D-GlcA-(1->3)-beta-D-GalNAc-(1->4)-beta-D-GlcA-(1->3)-beta-D-Gal-(1->3)-beta-D-Gal-(1->4)-beta-D-Xyl)-L-seryl-[protein] + UDP + H(+)
- 3-O-{beta-D-GlcA-(1->3)-[beta-D-GalNAc-(1->4)-beta-D-GlcA-(1->3)](n)-beta-D-GalNAc-(1->4)-beta-D-GlcA-(1->3)-beta-D-Gal-(1->3)-beta-D-Gal-(1->4)-beta-D-Xyl}-L-seryl-[protein] + UDP-N-acetyl-alpha-D-galactosamine = 3-O-{[beta-D-GalNAc-(1->4)-beta-D-GlcA-(1->3)](n+1)-beta-D-GalNAc-(1->4)-beta-D-GlcA-(1->3)-beta-D-Gal-(1->3)-beta-D-Gal-(1->4)-beta-D-Xyl}-L-seryl-[protein] + UDP + H(+)
Rhea reactions: 3-O-(beta-D-GlcA-(1->3)-beta-D-GalNAc-(1->4)-beta-D-GlcA-(1->3)-beta-D-Gal-(1->3)-beta-D-Gal-(1->4)-beta-D-Xyl)-L-seryl-[protein] + UDP-N-acetyl-alpha-D-galactosamine = 3-O-(beta-D-GalNAc-(1->4)-beta-D-GlcA-(1->3)-beta-D-GalNAc-(1->4)-beta-D-GlcA-(1->3)-beta-D-Gal-(1->3)-beta-D-Gal-(1->4)-beta-D-Xyl)-L-seryl-[protein] + UDP + H(+) (RHEA:20800); 3-O-{beta-D-GlcA-(1->3)-[beta-D-GalNAc-(1->4)-beta-D-GlcA-(1->3)](n)-beta-D-GalNAc-(1->4)-beta-D-GlcA-(1->3)-beta-D-Gal-(1->3)-beta-D-Gal-(1->4)-beta-D-Xyl}-L-seryl-[protein] + UDP-N-acetyl-alpha-D-galactosamine = 3-O-{[beta-D-GalNAc-(1->4)-beta-D-GlcA-(1->3)](n+1)-beta-D-GalNAc-(1->4)-beta-D-GlcA-(1->3)-beta-D-Gal-(1->3)-beta-D-Gal-(1->4)-beta-D-Xyl}-L-seryl-[protein] + UDP + H(+) (RHEA:55000)
Cofactors recorded on its proteins: Mn(2+) (6), Co(2+) (4), Cd(2+) (4), a divalent metal cation (2)

Swiss-Prot proteins (8 in 5 organisms):
- Caenorhabditis elegans: sqv-5 (Q7Z1Z1), mig-22 (P45895)
- Escherichia coli: kfoC (Q8L0V4)
- Homo sapiens (Human): CHSY1 (Q86X52), CHSY3 (Q70JA7)
- Mus musculus (Mouse): Chsy1 (Q6ZQ11), Chsy3 (Q5DTK1)
- Pasteurella multocida (strain Pm70): fcbD (Q9CMP0)

This is EC 2.4.1.175, glucuronosyl-N-acetylgalactosaminyl-proteoglycan 4-beta-N-acetylgalactosaminyltransferase.
Other names: chondroitin synthase; glucuronyl-N-acetylgalactosaminylproteoglycan beta-1,4-N-acetylgalactosaminyltransferase; N-acetylgalactosaminyltransferase II; UDP-N-acetyl-D-galactosamine:D-glucuronyl-N-acetyl-1,3-beta-D-galactosaminylproteoglycan beta-1,4-N-acetylgalactosaminyltransferase; uridine diphosphoacetylgalactosamine-chondroitin acetylgalactosaminyltransferase II
Class: Transferases (EC 2.-.-.-) > Glycosyltransferases (EC 2.4.-.-) > Hexosyltransferases (EC 2.4.1.-)
Comments:
- Involved in the biosynthesis of chondroitin sulfate.
- The human form of this enzyme is a bifunctional glycosyltransferase, which also has the EC 2.4.1.226 activity required for the synthesis of the chondroitin sulfate disaccharide repeats.
- Similar chondroitin synthase 'copolymerases' can be found in Pasteurella multocida and Escherichia coli.
